MNXR129613: glutathione transferase

Reaction: S-(N-(4-Methylsulfinyl)butylthiocarbamoyl)glutathione = glutathione + sulforaphane
Not balanced or not checked.
Compounds:
- S-(N-(4-Methylsulfinyl)butylthiocarbamoyl)glutathione (MNXM169043; sabiorkM:25278)
- glutathione (MNXM490899; chebi:57925), C10H16N3O6S, charge -1, SMILES [NH3+][C@@H](CCC(=O)N[C@@H](CS)C(=O)NCC(=O)[O-])C(=O)[O-]
- sulforaphane (MNXM83071; chebi:47807), C6H11NOS2, charge 0, SMILES CS(=O)CCCCN=C=S
EC numbers: 2.5.1.18 (glutathione transferase)

The same reaction in each source database:
- SABIO-RK 10321: Reduced glutathione + Sulforaphane = S-(N-(4-Methylsulfinyl)butylthiocarbamoyl)glutathione
